microRNA: hsa-miR-6854-3p
Species: Homo sapiens
Database: miRTarBase
Content: experimentally tested microRNA to target interactions; genes are those of the organism named

Weak evidence from HITS-CLIP, PMID 19536157 (2):
ADAMTS1 KRTAP19-1

Weak evidence from HITS-CLIP, PMID 23824327 (2):
- ENAH (ENAH actin regulator)
- NKX2-3 (NK2 homeobox 3)

Weak evidence from PAR-CLIP, PMID 20371350 (5):
EEF2, DCAF8, SSBP4, ZNF780A, HNRNPL

Weak evidence from PAR-CLIP, PMID 21572407 (1):
- PTPRG (protein tyrosine phosphatase receptor type G)

Weak evidence from PAR-CLIP, PMID 22012620 (2):
- MOCOS (molybdenum cofactor sulfurase)
- CIT (citron rho-interacting serine/threonine kinase)

Weak evidence from PAR-CLIP, PMID 22291592 (1):
- ZNF607 (zinc finger protein 607)

Weak evidence from PAR-CLIP, PMID 23446348 (1):
RNF11

Weak evidence from PAR-CLIP, PMID 23592263 (3):
FOS, CNN2, GID4

Weak evidence from PAR-CLIP, PMID 26701625 (1):
HGS
